holo-[citrate lyase ACP] (cpd41822) in ModelSEED biochemistry

Formed in:
- H2O + acetyl-[citrate lyase ACP] <=> Acetate + H+ + holo-[citrate lyase ACP] (rxn48850)
- 2'-(5''-triphosphoribosyl)-3'-dephospho-CoA + apo-[citrate lyase ACP] <=> PPi + holo-[citrate lyase ACP] (rxn49055)
Consumed in:
- S-acetylphosphopantotheine + holo-[citrate lyase ACP] <=> Phosphopantetheine + acetyl-[citrate lyase ACP] (rxn49346)
- ATP + Acetate + holo-[citrate lyase ACP] <=> PPi + AMP + acetyl-[citrate lyase ACP] (rxn49573)